XRCC6 (X-ray repair complementing defective repair in Chinese hamster cells 6)
Signalling relations curated in SPIKE. Organism: Homo sapiens.

- Member of: Ku heterodimer (Ku-70-ku-80) (complex); DNA-PK (complex)
- Upstream: SIRT1 activates (+) XRCC6 by deacetylation [Jeong 2007, PMID 17334224]
- Upstream: ATM regulates (effect not stated) XRCC6 by phosphorylation
- Upstream: BCL2 inhibits (-) XRCC6 by physical interaction [Green 2008, PMID 18313378]
- Upstream: SIRT3 activates (+) the regulation of BAX by XRCC6 by deacetylation, acting on XRCC6 [Sundaresan 2008, PMID 18710944]
- Downstream: XRCC6 inhibits (-) BAX by physical interaction [Sundaresan 2008, PMID 18710944]
- Interacts with: ABL1 (IP) [PMID 16713569]; GAL3ST4 (IP) [PMID 16169070]; HTT (IP) [PMID 15383276, 16713569]; SMAD7 (Y2H) [PMID 15231748]; NIT1 (IP) [PMID 16169070, 16713569]; EGFR (IP) [PMID 16713569]; FMNL1 (IP) [PMID 16169070]; DHX9 (IP) [PMID 15613478]; RRP1 (Y2H) [PMID 16169070]; DBP [PMID 15140983]; FRS2 (Y2H) [PMID 16169070]; TCF7L2 (Y2H) [PMID 17145710]; GRB2 (Y2H) [PMID 17145710]; YWHAZ (IP) [PMID 16169070]; POR (IP) [PMID 16169070]; PTTG1 (IP) [PMID 11238996, 16713569]; WBP4 [PMID 16055720]; APEX1 (IP) [PMID 16189514]; DNTT (IP) [PMID 16189514]; CD40 (IP) [PMID 16189514]; TADA3 (IP) [PMID 15383276, 16713569]; PAFAH1B3 (IP) [PMID 16169070]; MAPK8 (IP) [PMID 16713569]; CLU (IP) [PMID 16189514]; SFPQ (IP) [PMID 15590677]
- Interacts with: PARP1 (Y2H) [PMID 17145710]; SIRT1 (IP) [PMID 16189514]; CCT3 (IP) [PMID 15383276, 16713569]; POU2F1 (IP) [PMID 16189514]; WRN (IP) [PMID 12177300, 14734561, 16713569]; CBX5 (IP) [PMID 16189514]; SKIL (Y2H) [PMID 15231748]; HSF1 (IP) [PMID 16189514]; CLTC (IP) [PMID 15383276, 16713569]; RBBP4 (IP) [PMID 16169070]; VAV1 (IP) [PMID 16713569]; XRCC5 (Y2H) [PMID 11493912, 17145710]; NOTCH1 (IP) [PMID 16169070, 16713569]; ARAP1 (IP) [PMID 16169070]; PECAM1 (IP) [PMID 16169070]; HACL2 (IP) [PMID 16169070]; MRE11 (IP) [PMID 16189514]; ACD (IP) [PMID 16169070, 16713569]; JPT2 (IP) [PMID 16169070]; ABCD4 (IP) [PMID 16169070]; PCNA (IP) [PMID 16713569]; NDRG1 (Y2H) [PMID 17145710, 17220478]; ATP6V1E1 (IP) [PMID 16169070]; POU2F2 (IP) [PMID 16189514]; SERPINB9 (IP) [PMID 16169070]
- Interacts with: SMAD3 (IP) [PMID 15231748, 16189514]; PGAM1 (IP) [PMID 16169070]; ZNF512B (Y2H) [PMID 15231748]; CRAMP1 (Y2H) [PMID 16169070]; TBCD (IP) [PMID 16169070]; SNU13 (IP) [PMID 16169070]; PAEP (IP) [PMID 16169070]; TCF4 (IP) [PMID 17283121]; TERF2IP (Y2H) [PMID 17145710]; SMPD3 (Y2H) [PMID 17145710]; Importin alpha [PMID 12867423]; CCNA1 (IP) [PMID 16189514]; GSE1 (Y2H) [PMID 16169070, 17145710]; CDK5R1 (Y2H) [PMID 16169070]; SNTA1 (IP) [PMID 16169070]; RPLP1 (IP) [PMID 16169070]; RRAS2 (IP) [PMID 16169070]; CDCA5 (IP) [PMID 16169070]